Pathway figure: NRF2 signalling pathway and antioxidant therapeutic approaches
Paper: Targeting oxidative stress in disease: promise and limitations of antioxidant therapy. Henry Jay Forman, et al. Nat Rev Drug Discov. 2021;20(9):689-709. PMC8243062, F3
Automatic matches of the figure's words to Homo sapiens gene names (unchecked): GSK3B, KEAP1, BACH1, MAF, TBK1, BRCA1

Caption: (1) Transcription factor NRF2 is constantly synthesized in cells but its transport to the nucleus remains low under basal conditions. This is due to its degradation through association with Kelch-like ECH-associated protein 1 (KEAP1), which facilitates its degradation by the 26S proteasome. Boosting NRF2 synthesis represents a therapeutic antioxidant approach. (2) Upon exposure to electrophiles, KEAP1 is alkylated and loses its ability to cause degradation of NRF2. Using non-toxic electrophiles to alkylate KEAP1 represents another major therapeutic approach. For KEAP1, SH is the thiol form and SX denotes the adduct formed with the electrophile (X). (3) In a parallel pathway glycogen synthase kinase 3β (GSK3β) phosphorylates NRF2, which with β-transducin repeat-containing protein (βTrCP) is degraded by the proteasome, a process that is inhibited by oxidative inactivation of GSK3β. The interaction of NRF2 and βTrCP is disrupted owing to oxidant-mediated inhibition of GSK3β and the phosphorylation of NRF2 at the Deh6 domain. Inhibiting GSK3β is another potential therapeutic approach to modulate NRF2 signalling. (4) Oxidation-induced KEAP1 degradation also occurs through p62-mediated sequestration of KEAP1 and autophagy, a process initiated by phosphorylation of p62 via TANK-binding kinase 1 (TBK1) and mechanistic target of rapamycin complex 1 (mTORC1). p62 therefore provides another potential therapeutic target. Newly synthesized NRF2 that escapes degradation is translocated into the nucleus where it binds to EpRE sequences in the promoters of antioxidant genes and increases their expression. NRF2 activity is also positively regulated through NRF2 phosphorylation by protein kinase C (PKC) and its interaction with other proteins such as p21 (ref.) and BRCA1 (ref.). (5) In the nucleus, BACH1 negatively regulates NRF2 activity by competing to form heterodimers with small Maf (sMaf) or Jun proteins and binding to the electrophile response element (EpRE)–. Thus, compounds that inhibit BACH1 offer an alternative therapeutic approach for increasing expression of some NRF2-regulated genes. Other negative regulators of NRF2, which represent potential therapeutic targets include HRD1, CRIF1, progerin and microRNA for NRF2 (ref.).
